A KEGG ortholog group

Functional classification:
KEGG Orthology (KO) > Not Included in Pathway or Brite > Unclassified: metabolism > Enzymes with EC numbers
Enzymes > 3. Hydrolases > 3.1  Acting on ester bonds > 3.1.3  Phosphoric-monoester hydrolases > 3.1.3.16  protein-serine/threonine phosphatase

The ortholog described above: stage II sporulation protein E
KEGG ortholog K06382
Symbol: spoIIE
EC: 3.1.3.16

Genes in model organisms:
Bacillus subtilis subsp. subtilis 168: spoIIE

Cross-references:
COG: COG2208

References:
Carniol K et al. Genetic dissection of the sporulation protein SpoIIE and its role in asymmetric division in Bacillus subtilis. J Bacteriol 187:3511-20 (2005) doi:10.1128/JB.187.10.3511-3520.2005
